L-histidine biosynthesis in Kocuria rhizophila (strain ATCC 9341 / DSM 348 / NBRC 103217 / DC2201)

Class: Amino-acid biosynthesis

Sub-pathway: L-histidine from 5-phospho-alpha-D-ribose 1-diphosphate
Step 1 of 9: ATP phosphoribosyltransferase, gene hisG (KRH_11740), UniProt B2GGU8, EC 2.4.2.17
  1-(5-phospho-beta-D-ribosyl)-ATP + diphosphate = 5-phospho-alpha-D-ribose 1-diphosphate + ATP [RHEA:18473]
  Cofactors: Mg(2+)
  Regulation: Feedback inhibited by histidine.
  Location: Cytoplasm
  Function: Catalyzes the condensation of ATP and 5-phosphoribose 1-diphosphate to form N'-(5'-phosphoribosyl)-ATP (PR-ATP). Has a crucial role in the pathway because the rate of histidine biosynthesis seems to be controlled primarily by regulation of HisG enzymatic activity.
  Evidence for the pathway: by sequence model
Step 2 of 9: Phosphoribosyl-ATP pyrophosphatase, gene hisE (KRH_11730), UniProt B2GGU7, EC 3.6.1.31
  1-(5-phospho-beta-D-ribosyl)-ATP + H2O = 1-(5-phospho-beta-D-ribosyl)-5'-AMP + diphosphate + H(+) [RHEA:22828]
  Location: Cytoplasm
  Evidence for the pathway: by sequence model
Step 5 of 9: Imidazole glycerol phosphate synthase subunit HisF, gene hisF (KRH_11750), UniProt B2GGU9, EC 4.3.2.10
  5-[(5-phospho-1-deoxy-D-ribulos-1-ylimino)methylamino]-1-(5-phospho-beta-D-ribosyl)imidazole-4-carboxamide + L-glutamine = D-erythro-1-(imidazol-4-yl)glycerol 3-phosphate + 5-amino-1-(5-phospho-beta-D-ribosyl)imidazole-4-carboxamide + L-glutamate + H(+) [RHEA:24793]
  Location: Cytoplasm
  Function: IGPS catalyzes the conversion of PRFAR and glutamine to IGP, AICAR and glutamate. The HisF subunit catalyzes the cyclization activity that produces IGP and AICAR from PRFAR using the ammonia provided by the HisH subunit.
  Evidence for the pathway: by sequence model
